Proposed model of Dkk3 and Krm in regulating Wnt signaling
Analysis of Dickkopf3 interactions with Wnt signaling receptors. REI E. I. NAKAMURA, et al. Growth Factors. ;28(4):232-242. PMC2950226, Figure 10

Proposed model of Dkk3 and Krm in regulating Wnt signaling. (A) Expression of Krm has been reported to inhibit Wnt signaling, presumably through endocytosis of Dkk1, Krm, and LRP receptors (). (B) Our data suggest that Dkk3 forms complexes with Krm proteins in the perinuclear membrane portion of the cell, possibly preventing their surface expression. The reduced surface expression of Krm provides a favorable environment for Wnt ligands to activate Wnt signaling. The ability of Dkk3 to positively modulate the Wnt pathway () does not seem to involve direct interactions or regulation of LRP6 receptors. (C) Unlike Dkk3, Dkk1 binds to the LRP6 receptor and induces endocytosis (). The reduced surface expression of LRP results in inhibition of Wnt. Krm and Dkk1 are Wnt inhibitors (labeled in red). LRP, Fzd, and Dkk3 are Wnt activators (labeled in green).

Automatic matches of the figure's words to Homo sapiens gene names (unchecked): WNT4, WNT8A, WNT1, FZD9, DKK3, WNT8B, WNT2, DKK1, WNT7B, WNT3A, WNT10B, FZD8, FZD1, WNT11, WNT5B, FZD6, FZD7, FZD3, WNT5A, FZD4, WNT16, WNT10A, WNT9A, WNT9B, WNT6, WNT3, FZD5, FZD10, FZD2, WNT7A, WNT2B
